LRP2BP (Homo sapiens): relations recorded in Comparative Toxicogenomics Database

LRP2BP is affected by S-(1,2-dichlorovinyl)-L-cysteine [PMID 35811015]; acrylamide [PMID 32763439]; atrazine [PMID 22378314]; lead(0) [PMID 28903495]; lipopolysaccharide [PMID 35811015]; methylmercury chloride [PMID 28001369]; sunitinib [PMID 31533062].